MYT1L (Homo sapiens): relations recorded in Comparative Toxicogenomics Database
Pathway Commons computed the links between genes from records about chemicals. Many just mean that two genes share a chemical or a treatment in the cited papers.

MYT1L has its expression controlled by ESR2 [PMID 19059307, 20404318].
MYT1L is affected by 17beta-estradiol [PMID 20404318]; 4,4'-sulfonyldiphenol [PMID 31601247]; Arsenic [PMID 25304211]; Arsenic Trioxide [PMID 20458559]; Licochalcone B [PMID 33647349]; Manganese [PMID 17175027, 26745496]; aflatoxin B1 [PMID 27153756]; atrazine [PMID 22378314]; benzo[a]pyrene [PMID 27901495]; bisphenol A [PMID 31601247]; carbamazepine [PMID 25979313]; clothianidin [PMID 31626844]; entinostat [PMID 27188386]; fulvestrant [PMID 31601247]; manganese(II) chloride [PMID 17175027, 26745496]; methylmercury chloride [PMID 23179753]; nickel atom [PMID 14575637]; raloxifene hydrochloride [PMID 19059307]; sodium arsenite [PMID 28589171]; sulforaphane [PMID 31838189]; tamoxifen [PMID 19059307]; trichostatin A [PMID 14575637].